One subsystem of Koduru2022 - Lactobacillus plantarum ATCC8014 (BioModels MODEL2210190006), a genome-scale metabolic model of Lactiplantibacillus plantarum: 7 reactions and 6 genes.

1. alanine racemase, EC 5.1.1.1
   L-Alanine <-> D-Alanine  (cytoplasm)
   Genes: COBRAProtein86

2. D alanine D alanine ligase reversible, EC 6.3.2.4
   2 D-Alanine + ATP <-> ADP + D-Alanyl-D-alanine + H+ + Phosphate  (cytoplasm)
   Genes: COBRAProtein85

3. D-alanine-D-lactate ligase (reversible), EC 6.1.2.1
   D-Alanine + ATP + D-Lactate <-> ADP + D-Alanyl-D-lactate + Phosphate  (cytoplasm)
   Genes: COBRAProtein85

4. glutamate racemase, EC 5.1.1.3
   D-Glutamate <-> L-Glutamate  (cytoplasm)
   Genes: COBRAProtein340

5. 4-aminobutyrate aminotransferase, EC 2.6.1.19
   2-Oxoglutarate + beta-Alanine <-> L-Glutamate + Malonate semialdehyde  (cytoplasm)
   Genes: COBRAProtein19

6. UDP-N-acetylmuramoyl-L-alanine synthetase, EC 6.3.2.8
   L-Alanine + ATP + UDP-N-acetylmuramate -> ADP + H+ + Phosphate + UDP-N-acetylmuramoyl-L-alanine  (cytoplasm)
   Genes: COBRAProtein709

7. UDP-N-acetylmuramoyl-L-alanyl-D-glutamate synthetase, EC 6.3.2.9
   ATP + D-Glutamate + UDP-N-acetylmuramoyl-L-alanine -> ADP + H+ + Phosphate + UDP-N-acetylmuramoyl-L-alanyl-D-glutamate  (cytoplasm)
   Genes: COBRAProtein708

Subsystem: Other amino acid metabolism